Reaction: glucoiberverin(1-) = glucoiberin
Not balanced or not checked.
Compounds:
- glucoiberverin(1-) (MNXM1371926; chebi:5407), C11H20NO9S3, charge -1, SMILES CSCCC/C(=N/OS(=O)(=O)[O-])S[C@@H]1O[C@H](CO)[C@@H](O)[C@H](O)[C@H]1O
- glucoiberin (MNXM740885; metacycM:3-METHYLSULFINYLPROPYL-GLUCOSINOLATE), C11H20NO10S3, charge -1, SMILES CS(=O)CCC/C(=N/OS(=O)(=O)[O-])S[C@@H]1O[C@H](CO)[C@@H](O)[C@H](O)[C@H]1O

The same reaction in each source database:
- ModelSEED: Glucoiberverin = Glucoiberin

Names: RXN-2221.c

Source identifiers: ModelSEED rxn23784
MetaNetX MNXR176751
